A biosynthetic gene cluster
Organism: Catenulispora sp. (NCBI taxon 1962977)
Biosynthetic class: PKS, Type I
Locus: MH844630.1
Annotation: completeness unknown, quality questionable.

Genes, in cluster order
- AZF85916.1: LysR family transcriptional regulator. predicted role: regulatory
- AZF85893.1: cysteine dioxygenase
- AZF85894.1: nitroreductase
- catA (AZF85917.1): type I polyketide synthase. predicted role: biosynthetic; domain order PKS_PP - PKS_KS(Modular-KS) - PKS_AT - PKS_KR - PKS_PP - PKS_KS(Modular-KS) - PKS_AT - PKS_KR - ACP - PKS_Docking_Cterm
- AZF85895.1: menaquinone biosynthesis protein
- AZF85896.1: dehypoxanthine futalosine cyclase. predicted role: biosynthetic, additional; domains PF04055
- AZF85918.1: cold-shock DNA-binding domain protein. predicted role: regulatory
- AZF85919.1: glycosyltransferase. predicted role: biosynthetic, additional; domains MGT
- AZF85897.1: 1,4-dihydroxy-6-naphthoate synthase
- AZF85920.1: hypothetical protein
- AZF85921.1: two-component sensor histidine kinase. predicted role: regulatory
- AZF85922.1: DNA-binding response regulator. predicted role: regulatory
- AZF85898.1: LuxR family transcriptional regulator
- AZF85899.1: NDP-hexose 4-ketoreductase. predicted role: biosynthetic, additional; domains RmlD_sub_bind
- AZF85900.1: arylcarboxylate reductase. predicted role: biosynthetic, additional; domains AMP-binding
- AZF85901.1: aminofutalosine synthase MqnE
- AZF85902.1: ferredoxin. predicted role: other
- AZF85903.1: metallophosphoesterase
- AZF85904.1: 4'-phosphopantetheinyl transferase. predicted role: biosynthetic, additional; domain order ACPS
- AZF85923.1: thioesterase. predicted role: biosynthetic, additional; domain order Thioesterase
- AZF85924.1: oxidoreductase. predicted role: biosynthetic, additional
- AZF85925.1: O-methyltransferase
- AZF85926.1: glycosyltransferase. predicted role: biosynthetic, additional; domains MGT
- AZF85927.1: ABC transporter permease. predicted role: transport
- AZF85928.1: ABC transporter. predicted role: transport
- AZF85929.1: non-ribosomal peptide synthase. predicted role: biosynthetic; domain order AMP-binding - PP-binding
- AZF85948.1: rhomboid family intramembrane serine protease
- AZF85905.1: NDP-hexose 2,3-dehydratase
- AZF85906.1: methionine adenosyltransferase
- AZF85907.1: TetR family transcriptional regulator. predicted role: regulatory
- AZF85908.1: hypothetical protein
- AZF85909.1: hypothetical protein
- AZF85910.1: indolepyruvate ferredoxin oxidoreductase. predicted role: biosynthetic, additional; domains TPP_enzyme_C
- AZF85930.1: AMP-binding protein. predicted role: biosynthetic, additional; domain order AMP-binding
- AZF85931.1: MbtH family protein. predicted role: biosynthetic, additional
- AZF85932.1: type I polyketide synthase. predicted role: biosynthetic; domain order ACP - PKS_KS(Hybrid-KS) - PKS_AT - Condensation_LCL
- AZF85933.1: long-chain-fatty-acid-CoA ligase. predicted role: biosynthetic, additional; domain order AMP-binding
- AZF85934.1: type I polyketide synthase. predicted role: biosynthetic; domain order PKS_KS(Hybrid-KS) - PKS_DH
- AZF85935.1: acyl carrier protein. predicted role: biosynthetic, additional; domain order PKS_PP
- AZF85936.1: FcoT-like thioesterase domain-containing protein
- AZF85937.1: taurine dioxygenase. predicted role: biosynthetic, additional; domain order TauD
- AZF85938.1: nodulation protein U. predicted role: biosynthetic, additional; domains Carbam_trans_N
- AZF85939.1: thioesterase. predicted role: biosynthetic, additional; domain order Thioesterase
- AZF85940.1: non-ribosomal peptide synthase. predicted role: biosynthetic; domain order PP-binding - Aminotran_3 - AMP-binding - PCP - Condensation_LCL - AMP-binding - PCP - Condensation_LCL - AMP-binding - PCP - Thioesterase
- AZF85911.1: MFS transporter. predicted role: transport
- AZF85912.1: non-ribosomal peptide synthase. predicted role: biosynthetic; domain order AMP-binding - PCP
- catE (AZF85941.1): type I polyketide synthase. predicted role: biosynthetic; domain order PKS_AT - PKS_DH - PKS_ER - PKS_KR - PKS_PP - PKS_KS(Modular-KS) - PKS_AT - PKS_DH - PKS_ER - PKS_KR - PKS_PP - Thioesterase
- catD (AZF85947.1): type I polyketide synthase. predicted role: biosynthetic; domain order PKS_Docking_Nterm - PKS_KS(Modular-KS) - PKS_AT - PKS_KR - ACP - PKS_KS(Modular-KS) - PKS_AT - PKS_KR - PKS_PP - PKS_KS(Modular-KS) - PKS_AT - PKS_DH - PKS_PP - PKS_KS(Modular-KS) - PKS_AT - PKS_KR - PKS_PP - PKS_KS(Modular-KS)
- catC (AZF85946.1): type I polyketide synthase. predicted role: biosynthetic; domain order PKS_Docking_Nterm - PKS_KS(Modular-KS) - PKS_AT - PKS_DH - PKS_KR - PKS_PP - PKS_KS(Modular-KS) - PKS_AT - PKS_DH - PKS_KR - PKS_PP - PKS_KS(Modular-KS) - PKS_AT - PKS_KR - ACP - PKS_KS(Modular-KS) - PKS_AT - PKS_KR - ACP - PKS_Docking_Cterm
- catB (AZF85945.1): type I polyketide synthase. predicted role: biosynthetic; domain order PKS_Docking_Nterm - PKS_KS(Modular-KS) - PKS_AT - PKS_KR - PKS_PP - PKS_KS(Modular-KS) - PKS_AT - PKS_KR - PKS_PP - PKS_KS(Modular-KS) - PKS_AT - PKS_DH - PKS_KR - PKS_PP - PKS_Docking_Cterm
- AZF85944.1: hypothetical protein. predicted role: biosynthetic; domain order AMP-binding - PP-binding
- AZF85943.1: MFS transporter. predicted role: transport
- AZF85942.1: long-chain-fatty-acid-CoA ligase. predicted role: biosynthetic, additional; domain order CAL_domain
- AZF85913.1: arylcarboxylate reductase. predicted role: biosynthetic, additional; domains AMP-binding
- AZF85914.1: ACP S-malonyltransferase. domain order PKS_AT
- AZF85915.1: glycosyltransferase. predicted role: biosynthetic, additional; domains MGT

References: PMID 30379079, doi:10.1021/acs.orglett.8b03160

This cluster makes catenulisporolide A, catenulisporolide B, catenulisporolide C, catenulisporolide D (MIBiG BGC0001963).

Compounds
- catenulisporolide A: C58H100O20; class Macrocyclic polyketide; SMILES C[C@H]1/C=C/C=C/C=C/[C@H](C[C@H](C[C@@H]2C[C@@H]([C@H]([C@@](O2)(C[C@@H](CCCCCC(=O)O[C@@H]1C[C@H]([C@H](C)[C@H]([C@@H](C)[C@H](CC(C)C)O[C@H]3C[C@H]([C@@H]([C@H](O3)C)O)O[C@H]4C[C@H]([C@@H]([C@H](O4)C)O)O)O)O)O)O)C)O)O[C@H]5C[C@H]([C@@H]([C@H](O5)C)O)OC)O; bioactivity: antimalarial at 14.0 micromolar; structure evidence: NMR [PMID 30379079]; database ids npatlas:NPA023981
- catenulisporolide B: C58H100O20; class Macrocyclic polyketide; SMILES C[C@H]1/C=C/C=C/C=C\[C@H](C[C@H](C[C@@H]2C[C@@H]([C@H]([C@@](O2)(C[C@@H](CCCCCC(=O)O[C@@H]1C[C@H]([C@H](C)[C@H]([C@@H](C)[C@H](CC(C)C)O[C@H]3C[C@H]([C@@H]([C@H](O3)C)O)O[C@H]4C[C@H]([C@@H]([C@H](O4)C)O)O)O)O)O)O)C)O)O[C@H]5C[C@H]([C@@H]([C@H](O5)C)O)OC)O; bioactivity: antimalarial at 18.0 micromolar; structure evidence: NMR [PMID 30379079]; Chemical derivatisation [PMID 30379079]; database ids npatlas:NPA023982
- catenulisporolide C: C57H98O20; class Macrocyclic polyketide; SMILES C[C@H]1/C=C/C=C/C=C/[C@H](C[C@H](C[C@@H]2C[C@@H]([C@H]([C@@](O2)(C[C@@H](CCCCCC(=O)O[C@@H]1C[C@H]([C@H](C)[C@H]([C@@H](C)[C@H](CC(C)C)O[C@H]3C[C@H]([C@@H]([C@H](O3)C)O)O[C@H]4C[C@H]([C@@H]([C@H](O4)C)O)O)O)O)O)O)C)O)O[C@H]5C[C@H]([C@@H]([C@H](O5)C)O)O)O; bioactivity: antimalarial at 23.0 micromolar; structure evidence: NMR [PMID 30379079]; database ids npatlas:NPA023983
- catenulisporolide D: C58H98O19; class Macrocyclic polyketide; SMILES C[C@H]1/C=C/C=C/C=C/[C@H](C[C@H](C[C@H](C/C=C(/C(=O)C[C@@H](CCCCCC(=O)O[C@@H]1C[C@H]([C@H](C)[C@H]([C@@H](C)[C@H](CC(C)C)O[C@H]2C[C@H]([C@@H]([C@H](O2)C)O)O[C@H]3C[C@H]([C@@H]([C@H](O3)C)O)O)O)O)O)\C)O)O[C@H]4C[C@H]([C@@H]([C@H](O4)C)O)OC)O; bioactivity: antimalarial at 2.1 micromolar; structure evidence: NMR [PMID 30379079]; database ids npatlas:NPA023984